norcantharidin
Mus musculus, Comparative Toxicogenomics Database, MeSH C069741

Norcantharidin results in decreased activity of protein:
- Mmp2, Mmp9 (PMID 15711181)
- Sp1 (PMID 19616522)

Norcantharidin results in decreased expression of protein:
- Cdh2, Dsg1a (PMID 15711181)

Norcantharidin results in decreased expression of mRNA:
- Mmp9 (PMID 19616522)

Norcantharidin results in increased expression of protein:
- Stat1 (PMID 19616522)

Interactions in context:
- norcantharidin results in decreased expression of and results in decreased activity of MMP9 protein (PMID 19616522)
- SP1 protein affects the reaction [norcantharidin results in decreased expression of MMP9 mRNA] (PMID 19616522)
